SOD1: innate immunity interactions
Curated in InnateDB. Organism: Homo sapiens.

- SOD1 interacts with CEBPD (transcriptional regulation; SOD1 dna). chromatin immunoprecipitation assay, bladder transitional cell carcinoma cell line, PMID 20385105
- SOD1 interacts with EGR1 (physical association; SOD1 dna). unspecified method, PMID 9867871; chromatin immunoprecipitation array, monocyte, peripheral blood, PMID 19374776
- SOD1 interacts with IL7R (physical association). anti bait coimmunoprecipitation, CD4-positive helper T cell, PMID 20167604
- Ubiquitination reaction involving SOD1 and UBB (ubiquitination reaction). ubiquitinase assay, T cell, T-lymphocyte cell line, PMID 24816145